Network mechanisms of immune evasion mediated by bCSCs
From State, Pathway, to Niche: The Ternary Network of Breast Cancer Stem-like Cells Driving Tumor Progression and Combination Therapy Prospects. Sitong Man, et al. Biomolecules. 2026 May;16(5). PMC13204744, F5

Network mechanisms of immune evasion mediated by bCSCs. Note: bCSCs evade immune surveillance and maintain their stem-like state through multiple mechanisms. First, bCSCs downregulate MHC-I, suppress TAP1/2, and lose β2M, while overexpressing PD-L1, CD47, and IDO1, collectively leading to impaired antigen presentation and functional exhaustion of CD8+ T cells. Second, bCSCs upregulate HLA-E/G and secrete immunosuppressive cytokines, such as TGF-β and PGE2, thereby inhibiting NK cell degranulation and promoting NK cell evasion. Simultaneously, Tregs (Foxp3+), MDSCs, and TAMs accumulate in bCSC-enriched regions and secrete IL-10, TGF-β, ARG1, and ROS, further establishing an immunosuppressive microenvironment. Key signaling axes involved include PD-1/PD-L1, CD47/SIRPα, and the IDO1-Kynurenine-AhR pathway, which not only attenuate immune effector cell function but also reinforce the stem-like characteristics of bCSCs through feedback mechanisms. (Figure created by BioRender)

Candidate Homo sapiens genes, from OCR of the figure and alias matching: IDO1, ARG1, CD47, B2M, TAP1, FOXP3, HLA-G, HLA-E, AHR, SIRPA
